Regulon: gmuR regulon
Organism: Bacillus subtilis subsp. subtilis str. 168
Source: Abasy Atlas
Regulator gene: BSU05850, transcriptional regulator (GntR family)

Repressed targets (8):
- gmuR (BSU05850), GntR family transcriptional regulator: weak evidence
- gmuC (BSU05830), PTS system oligo-beta-mannoside transporter subunit IIC: weak evidence
- gmuB (BSU05810), PTS system oligo-beta-mannoside transporter subunit IIB: weak evidence
- gmuA (BSU05820), PTS system oligo-beta-mannoside transporter subunit IIA: weak evidence
- gmuG (BSU05880), mannan endo-1,4-beta-mannosidase: weak evidence
- gmuF (BSU05870), mannose-6-phosphate isomerase GmuF: weak evidence
- gmuE (BSU05860), fructokinase: weak evidence
- gmuD (BSU05840), 6-phospho-beta-glucosidase GmuD: weak evidence
